Sesquiterpene biosynthesis in Picea abies (Norway spruce) (Picea excelsa)

Class: Sesquiterpene biosynthesis

Member: Longifolene synthase, gene TPS-Lon, UniProt Q675L0, EC 4.2.3.58
  (2E,6E)-farnesyl diphosphate = longifolene + diphosphate [RHEA:25464] PMID:15310829
  Cofactors: Mg(2+), Mn(2+)
  Location: Cytoplasm
  Evidence for the pathway: experimental (PMID:15310829)
